SMAD1: pathway-derived functional interactions
Reactome functional interaction network. Organism: Homo sapiens.

SMAD1 acts on [activation, expression control, same complex, shared input] NKX2-5.
SMAD1 acts on [activation] ATF2, GATA-4.
SMAD1 acts on [catalysis, same complex, shared input] TCF7L1, TCF7L2.
SMAD1 acts on [catalysis] AXIN1, CCND1, EN1, EN2, MMP7, MYC, MYCL, MYCN, PPARD, TBXT.
SMAD1 acts on [expression control] AHR, ANKRD1, APOB, BAMBI, CDKN2B, EDN1, EHHADH, LBP, PDGFC, TNFRSF11B, ZEB1, ZEB2.
SMAD1 inhibits (-) [inhibition, same complex, shared input] SMAD4.
SMAD1 inhibits (-) [inhibition] EBF2, HNRNPU.
SMAD1 inhibits (-) and is acted on by [activation, inhibition] NUP214.
SMAD1 is acted on by [activation, same complex, same reaction, shared input] SMAD6.
SMAD1 is acted on by [activation, same complex, shared input] ACVR2A, ACVR2B, BMPR1A, BMPR1B, BMPR2.
SMAD1 is acted on by [activation, shared input] BMP7.
SMAD1 is acted on by [activation] ACVR1, AMH, AMHR2, BMP6, CAV1, CSNK2B, CTDSP1, CTDSP2, CTDSPL, GDF2, MAPK1, MAPK3, PPM1A, TGFB2, TGFB3.
SMAD1 is acted on by [catalysis, same complex, same reaction, shared input] SMURF1.
SMAD1 is acted on by [catalysis, same complex, shared input] SMURF2.
SMAD1 is acted on by [catalysis] UBE2D1, UBE2D3.
SMAD1 is functionally linked, without direction, to [activation, inhibition] ACVRL1, ENG, TGFB1, TGFBR1, TGFBR2.
SMAD1 is functionally linked, without direction, to [same complex, same reaction, shared input] SMAD7, ZNF423.
SMAD1 is functionally linked, without direction, to [same complex, shared input] ARID1A, BCL9, BMP2, CBFB, CREBBP, CTNNB1, EP300, EP400, GATA4, HELLS, HLTF, LEF1, MEF2C, PYGO1, PYGO2, RUNX2, SKI, SMARCA1, SMARCA2, SMARCA4, SMARCA5, SMARCAL1, SMARCB1, SMARCC1, SMARCC2, SMARCD1, SMARCD2, SMARCD3, SMARCE1, SRCAP, TBX20, ZFYVE16.
SMAD1 is functionally linked, without direction, to [same complex] USP15.
SMAD1 is functionally linked, without direction, to [same reaction] MESP1.
SMAD1 is functionally linked, without direction, to [shared input] BMP4, HJV, PPP1R15A, RGMA, RGMB.
SMAD1 is inhibited by (-) [inhibition, shared input] PPP1CA.